Candidate Homo sapiens genes, from OCR of the figure and alias matching: FBXL2, IRS1, PTEN, PDK1

Caption: A model of the FBXL2- and PTPL1-dependent regulation of the PI(3)K pathway. SCFFBXL2 interacts with and promotes the proteasome-mediated degradation of a pool of p85β that is free of p110 subunits. Phosphorylation of p85β on Tyr 655 inhibits its interaction with FBXL2 and is counteracted by the phosphatase PTPL1. Together, SCFFBXL2 and PTPL1 ensure that free p85β does not accumulate, which would result in the inhibition of the catalytic activity of p110 and/or competition with p85–p110 heterodimers for p-Tyr docking sites (for example, in IRS1).
Paper: FBXL2- and PTPL1-mediated degradation of p110-free p85β regulatory subunit controls the PI(3)K signalling cascade. Shafi Kuchay, et al. Nat Cell Biol. ;15(5):10.1038/ncb2731. PMC3865866, Figure 8
Pathway figure: The FBXL2- and PTPL1-dependent regulation of the PI(3)K pathway
